MNXR122767: RXN-9345.c

Reaction: ubiquinol-7 (MNXM13205) + Acceptor (MNXM8975) = ubiquinone-7 (MNXM13206) + a reduced two electron carrier (MNXM36)
Not balanced or not checked.

The same reaction in each source database:
- MetaCyc RXN-9345: ubiquinone-7 + a reduced two electron carrier = ubiquinol-7 + an oxidized electron carrier
- ModelSEED rxn25511 (RXN-9345.c): coenzyme-Q7 + Donor-H2 = Acceptor + ubiquinol(7)
